Drug group: Cinnarizine
KEGG drug group DG01005

## Class
  Anti-allergic agent
  DG01557 Histamine receptor antagonist
  DG01482 Histamine receptor H1 antagonist
  Metabolizing enzyme substrate
  DG01644 CYP2D6 substrate

## Members
  Cinnarizine (JAN/USAN/INN)  Cinnarizine dihydrochloride
